Lipid rafts in cancer stem cell: a target to eradicate cancer
The lipid rafts in cancer stem cell: a target to eradicate cancer. Shuo Zhang, et al. Stem Cell Res Ther. 2022;13:432. PMC9429646, F1

Function of lipid rafts in cancer stem cell. Lipid rafts play a crucial role in cancer stem cells (CSCs). CSC self-renewal: lipid rafts promote CSC self-renewal through the Wnt/β-catenin pathway, Notch pathway, and Hedgehog pathway. Wnt/β-catenin pathway: in lipid rafts, Wnt ligand binds to their receptors Fz8 and LRP, phosphorylate the cytoplasmic domain of LRP, and recruits the scaffolding protein Dvl to disassemble the destruction complex (Axin, APC, GSK-3β, and Ck1α), eventually inhibiting degradation of β-catenin, which activate target gene transcription. Hedgehog pathway: in lipid rafts, the Hh ligand binds to its receptor Ptc, and Ptc releases the repression on Smo, allowing GLI to enter the nucleus and stimulate transcription of downstream target genes. Notch pathway: γ-secretase, the key protease of the Notch receptor, exhibits the highest activity in lipid rafts, which mediates the S3 site cleavage of the Notch receptor, and then releases the Notch intracellular domain (NICD) into the nucleus that promotes transcription of the target genes. EMT: lipid rafts regulate CSC EMT through the TGFβ pathway. The TGF-βRI/ TGF-βRII/ TGF-β signaling complex forms in lipid rafts to activate the downstream signal. CSC quiescence: inhibition of lipid raft aggregation upregulate cyclin-dependent kinase inhibitor p57 (Kip2) expression, which might trigger CSC hibernation. CSC niche: lipid rafts mediate cell communication in the CSC niche. For example, VEGF secreted by CSCs binds to VEGFR2 in lipid rafts of endothelial cells, promoting niche angiogenesis and enhancing self-maintenance; CAFs secrete CXCL12, which is recruited to lipid rafts in cancer cells, where it interacts with CXCR4, regulating CSC plasticity

Automatic matches of the figure's words to Homo sapiens gene names (unchecked): CTNNB1, GSK3B, CD44, APC, CD24, SMO, SUFU, CXCR4
